A diagram depicting the physiological and pathological roles of AB
Synapses and Dendritic Spines as Pathogenic Targets in Alzheimer's Disease. Wendou Yu, et al. Neural Plast. 2012;2012:247150. PMC3306944, F1

A diagram depicting the physiological and pathological roles of Aβ. The pathway in black represents the normal function of Aβ in restraining neuronal hyperactivation. In response to neuronal activation, there is upregulation of BACE, leading to overproduction of Aβ, which then acts through LTD-related mechanism involving AMPAR removal to tune down neuronal activity. In disease condition (depicted in red), however, the excessive accumulation of Aβ leads to excessive synaptic depression and AMPAR removal, which eventually results in synapse and spine loss. Based on our unpublished work (Yu et al., manuscript submitted), we propose that Aβ can act through the LKB1→MARK→tau/PSD-95 signaling cascade to cause synapse and spine loss.
